# protein-tyrosine-phosphatase
EC 3.1.3.48
Class: Hydrolases > Acting on ester bonds > Phosphoric-monoester hydrolases
Systematic name: protein-tyrosine-phosphate phosphohydrolase
Also called: phosphotyrosine phosphatase; phosphoprotein phosphatase (phosphotyrosine); phosphotyrosine histone phosphatase; protein phosphotyrosine phosphatase; tyrosylprotein phosphatase; phosphotyrosine protein phosphatase; phosphotyrosylprotein phosphatase; tyrosine O-phosphate phosphatase; PPT-phosphatase; PTPase; [phosphotyrosine]protein phosphatase; PTP-phosphatase

[Reaction]
- [a protein]-tyrosine phosphate + H2O = [a protein]-tyrosine + phosphate

[Reactions in KEGG]
- Protein tyrosine phosphate + H2O <=> Protein tyrosine + Orthophosphate (R02585)

[Substrates]
- [protein]-tyrosine phosphate; H2O

[Products]
- [protein]-tyrosine; phosphate

[Comment]
- Dephosphorylates O-phosphotyrosine groups in phosphoproteins, such as the products of EC 2.7.10.2, non-specific protein-tyrosine kinase.

[Orthologs]
- dual specificity phosphatase 12 (DUSP12, YVH1, K14819): human DUSP12; budding yeast YVH1; Arabidopsis AT4G18593
- Poxviridae dual specificity protein phosphatase H1 (H1L, K25994)
- M-phase inducer phosphatase 3 (CDC25C, K05867): human CDC25C
- receptor-type tyrosine-protein phosphatase delta (PTPRD, K06777): human PTPRD
- receptor-type tyrosine-protein phosphatase F (PTPRF, LAR, K05695): human PTPRF
- dual specificity protein phosphatase 3 (DUSP3, VHR, K17614): human DUSP3
- phosphoglycolate phosphatase (PGP, PGLP, K19269): human PGP; Arabidopsis PGLP1, AT5G36790, PGLP2
- cyclin-dependent kinase inhibitor 3 (CDKN3, KAP, K14167): human CDKN3
- tyrosine-protein phosphatase OCA1 (OCA1, K18043): budding yeast OCA1
- tyrosine-protein phosphatase MSG5 (MSG5, K11240): budding yeast MSG5
- dual specificity protein phosphatase 1 (DUSP1, K21278): human DUSP1
- tyrosine-protein phosphatase YopH (yopH, K23474)
- tyrosine-protein phosphatase non-receptor type 12/18/22 (PTPN12_18_22, K18024): human PTPN22, PTPN18, PTPN12
- receptor-type tyrosine-protein phosphatase epsilon (PTPRE, K18033): human PTPRE
- tyrosine-protein phosphatase (vpsU, K20945)
- cell division cycle 14 (CDC14, K06639): human CDC14C, CDC14B, CDC14A; budding yeast CDC14
- dual specificity protein phosphatase 9 (DUSP9, MKP4, K18498): human DUSP9
- receptor-type tyrosine-protein phosphatase S (PTPRS, K06778): human PTPRS
- receptor-type tyrosine-protein phosphatase N (PTPRN, K07817): human PTPRN, PTPRN2
- tyrosine-protein phosphatase non-receptor type 23 (PTPN23, K18040): human PTPN23
- receptor-type tyrosine-protein phosphatase eta (PTPRJ, DEP1, K05698): human PTPRJ
- receptor-type tyrosine-protein phosphatase beta (PTPRB, PTPB, K05694): human PTPRB
- tyrosine-protein phosphatase non-receptor type 14/21 (PTPN14_21, K18025): human PTPN21, PTPN14
- tyrosine-protein phosphatase non-receptor type 9 (PTPN9, MEG2, K18038): human PTPN9
- tyrosine-protein phosphatase non-receptor type 11 (PTPN11, SHP2, K07293): human PTPN11
- magnesium-dependent phosphatase 1 (MDP1, K17619): human NEDD8-MDP1, MDP1; budding yeast YER134C; Arabidopsis AT2G14110
- dual-specificity protein phosphatase SDP1 (SDP1, K19812): budding yeast SDP1
- tyrosine-protein phosphatase non-receptor type 5 (PTPN5, K18018): human PTPN5
- tyrosine-protein phosphatase non-receptor type 2 (PTPN2, PTPT, K18026): human PTPN2
- ubiquitin-associated and SH3 domain-containing protein (UBASH3, STS, K18993): human UBASH3A, UBASH3B
- tyrosine-protein phosphatase ERK (PTP-ER, K20220)
- phosphatidylinositol-3,4,5-trisphosphate 3-phosphatase and dual-specificity protein phosphatase PTEN (PTEN, K01110): human PTEN; budding yeast TEP1; Arabidopsis PEN2, PEN3, PTEN1
- tyrosine-protein phosphatase OCA6 (OCA6, K18046): budding yeast OCA6
- receptor-type tyrosine-protein phosphatase zeta (PTPRZ, K08114): human PTPRZ1
- receptor-type tyrosine-protein phosphatase C (PTPRC, CD45, K06478): human PTPRC
- tyrosine-protein phosphatase non-receptor type 3 (PTPN3, PTPH1, K18027): human PTPN3
- M-phase inducer tyrosine phosphatase (MIH1, K02555): budding yeast MIH1
- eyes absent homolog 1 (EYA1, K15616): human EYA1; Arabidopsis EYA
- atypical dual specificity phosphatase (K14165): human DUSP14, PTPMT1, 124907782, DUSP15, DUSP13A, DUSP19, DUSP18, DUSP28, DUSP29, DUSP13B, DUSP23, DUSP22, DUSP21, DUSP26, EPM2A, DUSP11, STYXL2; Arabidopsis PHS1
- myotubularin-related protein 3/4 (MTMR3_4, ZFYVE10_11, K18082): human MTMR3, MTMR4
- tyrosine-protein phosphatase 2/3 (PTP2_3, K19806): budding yeast PTP3, PTP2
- dual specificity protein phosphatase 1B (MKP2, K20551): Arabidopsis MKP2
- receptor-type tyrosine-protein phosphatase R (PTPRR, K04458): human PTPN7, PTPRR, PTPN5
- tyrosine-protein phosphatase non-receptor type 20 (PTPN20, K18039): human PTPN20
- tyrosine-protein phosphatase non-receptor type 7 (PTPN7, K18019): human PTPN7
- receptor-type tyrosine-protein phosphatase U (PTPRU, K16662): human PTPRU
- low molecular weight phosphotyrosine protein phosphatase (ACP1, K14394): human ACP1; budding yeast LTP1
- receptor-type tyrosine-protein phosphatase T (PTPRT, K13297): human PTPRT
- M-phase inducer phosphatase 1 (CDC25A, K06645): human CDC25A
- tyrosine-protein phosphatase non-receptor type 1 (PTPN1, PTP1B, K05696): human PTPN1
- eyes absent homolog 2 (EYA2, K17620): human EYA2
- Alphabaculovirus tyrosine-protein phosphatase (PTP, K26451)
- receptor-type tyrosine-protein phosphatase kappa (PTPRK, K06776): human PTPRK
- receptor-type tyrosine-protein phosphatase A (PTPRA, K18032): human PTPRA
- eyes absent homolog 3 (EYA3, K17621): human EYA3
- eyes absent homolog 4 (EYA4, K17622): human EYA4
- tyrosine-protein phosphatase non-receptor type 4 (PTPN4, MEG, K18037): human PTPN4
- protein-tyrosine phosphatase (K01104): budding yeast PTP1
- tyrosine-protein phosphatase non-receptor type 6 (PTPN6, SHP1, K05697): human PTPN6
- receptor-type tyrosine-protein phosphatase V (PTPRV, ESP, K18036)
- receptor-type tyrosine-protein phosphatase gamma (PTPRG, K16667): human PTPRG
- low molecular weight protein-tyrosine phosphatase (wzb, etp, K25307): Arabidopsis AT3G44620; E. coli etp, wzb
- protein tyrosine phosphatase type IVA (PTP4A, K18041): human PTP4A3, PTP4A1, PTP4A2
- receptor-type tyrosine-protein phosphatase H (PTPRH, SAP1, K18034): human PTPRH
- dual specificity protein phosphatase 10 (DUSP10, K20216): human DUSP10
- Cdc25 family phosphatase (CDC25, K18065): Arabidopsis CDC25
- receptor-type tyrosine-protein phosphatase O (PTPRO, K18035): human PTPRO
- tyrosine-protein phosphatase SIW14 (SIW14, OCA3, K18045): budding yeast SIW14; Arabidopsis PFA-DSP1, PFA-DSP2, PFA-DSP3, PFA-DSP4, PFA-DSP5
- dual specificity protein phosphatase 6 (DUSP6, K21946): human DUSP6
- effector protein HopD2 (hopD2, K23866)
- protein phosphatase slingshot (SSH, K05766): human SSH1, SSH3, SSH2
- receptor-type tyrosine-protein phosphatase mu (PTPRM, K05693): human PTPRM
- M-phase inducer phosphatase 2 (CDC25B, K05866): human CDC25B
- receptor-type tyrosine-protein phosphatase Q (PTPRQ, K16910): human PTPRQ
- dual specificity protein phosphatase (DUSP2S, MKP, K04459): human DUSP14, DUSP10, DUSP1, DUSP2, DUSP3, DUSP4, DUSP5, DUSP6, DUSP7, DUSP8, DUSP9, DUSP22, DUSP16; budding yeast PPS1; Arabidopsis IBR5

[History]
- EC 3.1.3.48 created 1984

[References]
- Foulkes JG et al. Detection of a novel mammalian protein phosphatase with activity for phosphotyrosine. FEBS Lett 130:197-200 (1981) PMID:6169552
- Gallis B et al. Tyrosylprotein kinase and phosphatase activities in membrane vesicles from normal and Rous sarcoma virus-transformed rat cells. Proc Natl Acad Sci U S A 78:6689-93 (1981) PMID:6273884
